Caption: The Monolignol Biosynthetic Pathway in Vascular Plants.Light, medium, and dark-gray areas illustrate three levels of aromatic ring modifications that lead to the biosynthesis of H, G, and S lignin. The metabolic pathway derived from 5-hydroxyguaiacyl (5-OH-G) intermediates is depicted in gray, since it exists only when the COMT step is blocked. The enzymes illustrated on the pathway are by default based on the current knowledge acquired from studying angiosperms, except for the enzymes that define the unique pathway toward S lignin biosynthesis in Selaginella, which are underlined and positioned underneath the arrows. The enzymes and their abbreviations are as follows: PAL, phenylalanine ammonia-lyase; 4CL, 4-hydroxycinnamoyl CoA ligase; HCT, hydroxycinnamoyl-CoA:shikimate hydroxycinnamoyl transferase; C3′H, p-coumaroyl shikimic acid 3′-hydroxylase; CCoAOMT, caffeoyl-CoA O-methyl transferase; CCR, (hydroxy)cinnamoyl-CoA reductase; HCALDH, hydroxycinnamaldehyde dehydrogenase; CAD, (hydroxy)cinnamyl alcohol dehydrogenase.
Paper: Independent Recruitment of an O-Methyltransferase for Syringyl Lignin Biosynthesis in Selaginella moellendorffii. Jing-Ke Weng, et al. Plant Cell. 2011 Jul;23(7):2708-2724. PMC3226203, F1
Pathway figure: The Monolignol Biosynthetic Pathway in Vascular Plants.Light, medium, and dark-gray areas illustrate three levels of aromatic ring modifications that lead to the biosynthesis of H, G, and S lignin
